Development and heterogeneity of the ILC family
Homo sapiens pathway, WikiPathways WP3893
Classified as: regulatory pathway; innate lymphoid cell; common lymphoid progenitor; natural killer cell

Development and heterogeneity of the innate lymphoid cell (ILC) family. ILCs develop from distinct progenitors in the fetal liver or bone marrow and then develop into mature ILCs in the periphery. Different transcription factors and cytokines are involved in the development of the three groups of mature ILCs. All ILCs develop from CLPs, which can differentiate into NKps or CHILPs. CHILPs can further differentiate into LTi cells through α4β7+ populations or into other ILC populations through differentiation into ILCps. ILC1s express T-bet, are responsive to IL-12, and produce IFN-γ and/or TNF. ILC2s highly express GATA3, are responsive to IL-25, IL-33 and TSLP, and produce IL-4, IL-5, IL-9, IL-13 and amphiregulin. ILC3s express ROR-γt, are responsive to IL-1β and IL-23, and produce IL-17 and/or IL-22.

Proteins on this pathway have targeted assays available via the CPTAC Assay Portal

Interactions:
- CLPs -> CHILP (promoted by (GATA3, IL7, TCF1 (HNF1A), NFIL3, ID2, TOX))
- CLPs -> NKp (promoted by (ID2, NFIL3, TOX))
- CHILP -> a4b7+
- CHILP -> ILCp (promoted by PLZF (ZBTB16))
- a4b7+ -> CD4-; CD4+ (promoted by (RORC, IL7))
- CD4-; CD4+ -> (IL22, IL17A) (promoted by (IL6, IL23A, IL1B))
- ILCp -> NCR-; NCR+ (promoted by (AHR, TBX21))
- ILCp -> ILC2 (promoted by (BCL11B, GFI1, GATA3, RORA))
- ILCp -> CD127+; ILC1 (promoted by (TBX21, IL15))
- NCR-; NCR+ -> (IL22, IFNG) (promoted by (IL1B, IL23A))
- ILC2 -> ILC3 (dashed line)
- ILC2 -> (IL13, IL4, AREG, IL5, IL9) (promoted by (IL33, TSLP, IL25))
- ILC3 -> IL17A (promoted by IL25)
- NKp -> CD127-; NK (promoted by (IL15, EOMES))
- NK -> IFNG (promoted by (IL12A, IL12B))
- ILC1 -> IFNG (promoted by (IL12A, IL12B))
- ILC1 -> (TNF, IFNG) (promoted by (IL12A, IL12B))
- NCR+ -> exILC3 (dashed line)
- exILC3 -> (TNF, IFNG) (promoted by (IL18, IL12A, IL12B))

Genes and proteins (33): IL15, IL12A, ID2, GATA3, RORC, TNF, IL1B, TBX21, AHR, IFNG, IL6, IL7, BCL11B, GFI1, HNF1A, NFIL3, IL13, IL4, ZBTB16, IL17A, IL18, TOX, IL25, IL23A, IL22, AREG, EOMES, RORA, IL33, TSLP, IL5, IL9, IL12B

Diagram labels: Legend; Bone marrow/ Fetal liver; CLP: Common lymphoid progenitor; ILC: Innate lymphoid cell; CHILP: Common helper innate lymphoid precursor; ILCp: Innate lymphoid cell progenitor; NK: Natural killer; NKp: Natural killer progenitor; NCR: Natural cytotoxicity receptors; Periphery; CCR6+ T-bet+ ILC3; ROR-gammat negative; CCR6+ LTi cells; T-bet+ ILC1s; GATA3+ ILC2s; ROR-gammat+ ILC3s
Notes on components:
- RORC: "ROR-gammat" originally
- TBX21: "T-bet" originally
References:
- Lai DM et al. (2016) The origin and role of innate lymphoid cells in the lung. Mil Med Res. PMID 27547445